E2F transcriptional targets at G1/S
Signed pathway graph from Reactome. Organism: Homo sapiens.

- DP-1:E2F1 complex activates transcription of (+) POLA1; CDT1; RRM2; CDC45L; CDC2; CCNE1; PCNA; TYMS; CCNA1; DHFR; CDC25A; ORC1L; UniProt:O00142 TK2
- E2F transcription factors activates transcription of (+) CDC6

Genes (14): CCNA1, CCNE1, CDC25A, CDC45, CDC6, CDT1, DHFR, E2F1, ORC1, PCNA, POLA1, RRM2, TK2, TYMS